Escherichia coli serotype O9a O-antigen biosynthesis

10 reactions in ModelSEED biochemistry, ordered through shared intermediates.

1. UDP-N-acetyl-D-glucosamine:undecaprenyl-phosphate N-acetyl-D-glucosamine phosphotransferase (rxn08040): UDP-N-acetylglucosamine + Undecaprenylphosphate <=> UMP + Undecaprenyl diphospho N-acetyl-glucosamine. EC 2.7.8.33
2. unnamed reaction (rxn40767): GDP-mannose + Undecaprenyl diphospho N-acetyl-glucosamine <=> GDP + H+ + Man-GlcNAc-PP-undecaprenol. EC 2.4.1.348
3. unnamed reaction (rxn42607): GDP-mannose + Man-GlcNAc-PP-undecaprenol <=> GDP + H+ + Man2-GlcNAc-PP-undecaprenol. EC 2.4.1.349
4. unnamed reaction (rxn46588): GDP-mannose + Man2-GlcNAc-PP-undecaprenol <=> GDP + H+ + Man3-GlcNAc-PP-undecaprenol
5. unnamed reaction (rxn47878): 4 GDP-mannose + Man3-GlcNAc-PP-undecaprenol <=> 4 GDP + 4 H+ + alpha-D-Man-(1->3)-alpha-D-Man-(1->3)-alpha-D-Man-(1->2)-alpha-D-Man-(1->2)-alpha-D-Man-(1->3)-alpha-D-Man-(1->3)-alpha-Man-(1->3)-alpha-D-GlcNAc-diphospho-ditrans,octacis-undecaprenol
6. unnamed reaction (rxn41936): 4 GDP-mannose + alpha-D-Man-(1->3)-alpha-D-Man-(1->3)-alpha-D-Man-(1->2)-alpha-D-Man-(1->2)-alpha-D-Man-(1->3)-alpha-D-Man-(1->3)-alpha-Man-(1->3)-alpha-D-GlcNAc-diphospho-ditrans,octacis-undecaprenol <=> 4 GDP + 4 H+ + CPD-20071. EC 2.4.1.dh
7. unnamed reaction (rxn43752): 2 GDP-mannose + CPD-20071 <=> 2 GDP + 2 H+ + alpha-D-Man-(1->2)-alpha-D-Man-(1->2)-[alpha-D-Man-(1->3)-alpha-D-Man-(1->3)-alpha-D-Man-(1->2)-alpha-D-Man-(1->2)]n-alpha-D-Man-(1->3)-alpha-D-Man-(1->3)-alpha-D-Man-(1->3)-alpha-D-GlcNAc-diphospho-ditrans,octacis-undecaprenol
8. unnamed reaction (rxn42601): ATP + alpha-D-Man-(1->2)-alpha-D-Man-(1->2)-[alpha-D-Man-(1->3)-alpha-D-Man-(1->3)-alpha-D-Man-(1->2)-alpha-D-Man-(1->2)]n-alpha-D-Man-(1->3)-alpha-D-Man-(1->3)-alpha-D-Man-(1->3)-alpha-D-GlcNAc-diphospho-ditrans,octacis-undecaprenol <=> ADP + H+ + 3-O-phospho-alpha-D-Man-(1->2)-alpha-D-Man-(1->2)-alpha-D-Man-(1->3)-alpha-D-Man-(1->3)-[alpha-D-Man-(1->2)-alpha-D-Man-(1->2)-alpha-D-Man-(1->3)-alpha-D-Man-(1->3)]n-alpha-D-Man-(1->3)-alpha-D-Man-(1->3)-alpha-D-GlcNAc-diphospho-ditrans,octacis-undecaprenol. EC 2.7.1.181
9. unnamed reaction (rxn44947): S-Adenosyl-L-methionine + 3-O-phospho-alpha-D-Man-(1->2)-alpha-D-Man-(1->2)-alpha-D-Man-(1->3)-alpha-D-Man-(1->3)-[alpha-D-Man-(1->2)-alpha-D-Man-(1->2)-alpha-D-Man-(1->3)-alpha-D-Man-(1->3)]n-alpha-D-Man-(1->3)-alpha-D-Man-(1->3)-alpha-D-GlcNAc-diphospho-ditrans,octacis-undecaprenol <=> S-Adenosyl-homocysteine + 3-O-methylphospho-alpha-D-Man-(1->2)-alpha-D-Man-(1->2)-alpha-D-Man-(1->3)-alpha-D-Man-(1->3)-[alpha-D-Man-(1->2)-alpha-D-Man-(1->2)-alpha-D-Man-(1->3)-alpha-D-Man-(1->3)]n-alpha-D-Man-(1->3)-alpha-D-Man-(1->3)-alpha-D-GlcNAc-diphospho-ditrans,octacis-undecaprenol. EC 2.1.1.294
10. WecA (rxn19774): UDP-N-acetylglucosamine + di-trans,poly-cis-Undecaprenyl phosphate <=> UMP + Undecaprenyl diphospho N-acetyl-glucosamine. EC 2.7.8.33

Classes: O-Antigen Biosynthesis; Lipopolysaccharide Biosynthesis; Cell Structure Biosynthesis; Glycan Pathways